Pathway figure: Approach used for the reconstruction of an integrative molecular interaction network
Paper: Systems Biology of Organ Initiation at the Shoot Apex. Jan Traas, et al. Plant Physiol. 2010 Feb;152(2):420-427. PMC2815855, F1

Caption: Approach used for the reconstruction of an integrative molecular interaction network. We take as an example, the well-known WUS-CLV regulatory loop. Genetic interactions show that WUS is necessary for CLV3 activation and that it is itself repressed by CLV3 and CLV1, two genes acting in the same genetic pathway (for details see text). Expression data show that each of these three genes has a distinct and specific expression pattern within the meristem. From a molecular point of view, CLV3 encodes a ligand that is secreted and physically binds to the CLV1 receptor kinase. The protein complex formed by this interaction is necessary to restrict the expression of WUS in the organizing center. The structure of the molecular regulatory network is given by the molecular interactions between the entities of this network. For each element differentially localized among regions, the network must reproduce the active or inactive state of the corresponding element and the incident interactions must therefore be able to account for these different states. The network can then be used to run simulations and see which stable states can be obtained. In parallel, expression data for the molecular elements of the network can be compiled and superposed on a virtual meristem to identify zones of cells that coexpress the same set of elements. In principle, the stable states of the network should correspond to the coexpression zones observed. Lastly, genetic interaction data, which give information on the dynamic of the network but not on the molecular trajectories, should be explained by the molecular network. Due to the lack of available molecular interaction data, the problem is in fact to build the network. In the case of WUS-CLV, we not only lack molecular interactions (for example, is the repression of WUS by CLV3-CLV1 direct?) but we also cannot explain WUS and CLV1 expression pattern since their activators are unidentified yet. In addition, it is likely that there exists an intermediate messenger for the activation of CLV3 by WUS since their expression pattern does not overlap. We can therefore introduce hypothetical molecular interactions (dotted arrows) and see if it is consistent with both expression and genetic data. These hypothetical interactions can then be tested experimentally and used either to confirm the validity of the network, or to introduce alternative interactions. This is an iterative process that requires the use of computer modeling to run simulations and to generate predictions.
